ARFIP1 (ADP-ribosylation factor interacting protein 1)
Signalling relations curated in SPIKE. Organism: Homo sapiens.

- Interacts with: ARF3 (IP) [PMID 16713569]